Type: small molecule
Organism: Homo sapiens

Curated causal relations that act on it:
1. UVB radiation (stimulus) up-regulates the quantity of [this small molecule] by chemical modification.
  Evidence (PMID 30080183; Homo sapiens, skin): Ultraviolet radiation results in the conversion of 7-dehydrocholesterol to pre-vitamin D, which isomerizes to vitamin D in the skin
2. cholesta-5,7-dien-3beta-ol (small molecule) up-regulates the quantity of [this small molecule] as its precursor.
  Evidence (PMID 30080183; Homo sapiens, skin): Ultraviolet radiation results in the conversion of 7-dehydrocholesterol to pre-vitamin D, which isomerizes to vitamin D in the skin

Regulated entity: calciol
Identifier: CHEBI:28940